NPAS2 (Homo sapiens): relations recorded in Comparative Toxicogenomics Database
Gene-to-gene relations here were derived automatically, often by joining two papers through a shared chemical. They need not mean that one gene acts on the other.

NPAS2 has its expression controlled by PPARA [PMID 9012850, 19710929, 24196956].
NPAS2 is affected by 2,3,7,8-tetrachlorodibenzodioxine [PMID 22574217, 24058054, 28922406]; Aflatoxin B2 alpha [PMID 30157460]; Aroclor 1254 [PMID 16934159]; CGP 52608 [PMID 28238834]; Resveratrol [PMID 12002526, 12569576]; S-(1,2-dichlorovinyl)-L-cysteine [PMID 35811015]; aflatoxin B1 [PMID 27153756, 30157460]; aristolochic acid A [PMID 33212167]; avobenzone [PMID 31016361]; benzo[a]pyrene [PMID 27901495]; benzo[a]pyrene diol epoxide I [PMID 19150397]; bisphenol A [PMID 20678512, 24988533, 35192832]; cadmium atom [PMID 35301059]; caffeine [PMID 35688186]; cobalt dichloride [PMID 19320972, 24386269]; cyclosporin A [PMID 25562108, 27989131]; dicrotophos [PMID 28302478]; digoxigenin [PMID 29981919]; dihydroouabain [PMID 29981919]; doxorubicin [PMID 29803840]; ellagic acid [PMID 12002526]; lipopolysaccharide [PMID 35811015]; mono(2-ethylhexyl) phthalate [PMID 36695872]; nickel sulfate [PMID 17382205, 22714537]; pirinixic acid [PMID 19710929].
NPAS2 is affected by potassium chromate [PMID 22714537]; progesterone [PMID 21795739]; quercetin [PMID 35688186]; silicon dioxide [PMID 25895662]; sodium arsenite [PMID 22714537, 25879800, 29361514, 34032870]; strophanthidin [PMID 29981919]; succimer [PMID 26378955]; sunitinib [PMID 31533062]; temozolomide [PMID 31758290]; valproic acid [PMID 29154799, 29501571]; zinc sulfate [PMID 12756304].
NPAS2 is in a complex with RORA; RORC.